perilla seed oil
Mus musculus, Comparative Toxicogenomics Database, MeSH C058216

Perilla seed oil affects the expression of protein:
- Apoa1, Apoa2 (PMID 10720173)

Interactions in context:
- perilla seed oil inhibits the reaction [[Dietary Sugars co-treated with Dietary Fats co-treated with Streptozocin] results in decreased phosphorylation of AKT1 protein] (PMID 31743741)
- perilla seed oil inhibits the reaction [[Dietary Sugars co-treated with Dietary Fats co-treated with Streptozocin] results in increased expression of GPT protein] (PMID 31743741)
- perilla seed oil inhibits the reaction [[Dietary Sugars co-treated with Dietary Fats co-treated with Streptozocin] results in decreased phosphorylation of IRS1 protein] (PMID 31743741)
- perilla seed oil inhibits the reaction [[Dietary Sugars co-treated with Dietary Fats co-treated with Streptozocin] results in decreased phosphorylation of TBC1D4 protein] (PMID 31743741)

Effects on cell and tissue processes:
- perilla seed oil affects the reaction [[Dietary Sugars co-treated with Dietary Fats co-treated with Streptozocin] affects biological process involved in symbiotic interaction], in Intestines (PMID 31743741)
- perilla seed oil inhibits the reaction [[[Dietary Sugars co-treated with Dietary Fats co-treated with Streptozocin] results in increased cholesterol biosynthetic process] which results in increased abundance of Cholesterol], in Serum (PMID 31743741)
- perilla seed oil inhibits the reaction [[Dietary Sugars co-treated with Dietary Fats co-treated with Streptozocin] results in increased inflammatory response], in Liver (PMID 31743741)
- perilla seed oil inhibits the reaction [[Dietary Sugars co-treated with Dietary Fats co-treated with Streptozocin] results in increased lipid droplet formation], in Liver (PMID 31743741)
- perilla seed oil inhibits the reaction [[Dietary Sugars co-treated with Dietary Fats co-treated with Streptozocin] results in increased lipid droplet formation], in Muscle, Skeletal (PMID 31743741)
- perilla seed oil inhibits the reaction [[[Dietary Sugars co-treated with Dietary Fats co-treated with Streptozocin] results in increased triglyceride biosynthetic process] which results in increased abundance of Triglycerides], in Serum (PMID 31743741)
